Biosynthesis of 3-thia-Alpha-amino acids on a carrier peptide
Biosynthesis of 3-thia-α-amino acids on a carrier peptide. Yue Yu, et al. Proc Natl Acad Sci U S A. 2022 Jul 19;119(29):e2205285119. PMC9303977, F1

Biosynthesis of natural products on a carrier peptide. (A) During polyketide and NRP biosynthesis, the biosynthetic building blocks and intermediates are linked to a carrier protein via a thioester bond. During pearlin biosynthesis, an amino acid is linked to a carrier peptide via an amide bond. (B) The biosynthetic pathway of 3-thiaGlu. TglA is the carrier peptide. (C) The tmo BGC and the reconstituted biosynthetic pathway of 3-thiahomoleucine. The stereochemistry of the final product is based on inference from the 3-thiaGlu pathway.
